MNXR156647: R 3 hydroxyheptanoic acid exchange

Reaction: 3 hydroxyheptanoic acid (MNXM1092445) [side 1] = 3 hydroxyheptanoic acid (MNXM1092445) [side 2]
Mass and charge balanced. Transport between compartments.

The same reaction in each source database:
- BiGG EX_R_3hhpa_e (R 3 hydroxyheptanoic acid exchange): 3 hydroxyheptanoic acid [model boundary] = 3 hydroxyheptanoic acid [extracellular]
- BiGG RHA70tex (R 3 Hydroxy acid transport diffusion C70 extracellular to periplasm): 3 hydroxyheptanoic acid [extracellular] = 3 hydroxyheptanoic acid [periplasm]
- BiGG RHA70tpp (R 3 Hydroxy acid transport diffusion C70 periplasm): 3 hydroxyheptanoic acid [cytosol] = 3 hydroxyheptanoic acid [periplasm]
